# cisGM1-NeuGc
KEGG glycan G00541
Also called: IV3-alpha-NeuGc-Gg4Cer; (Gal)2 (GalNAc)1 (Glc)1 (Neu5Gc)1 (Cer)1

## Properties
- Mass: 996.9 (Cer)
- Composition: (Gal)2 (GalNAc)1 (Glc)1 (Neu5Gc)1 (Cer)1

## References
- Nakamura K et al. IV3 alpha (NeuGc alpha 2-8NeuGc)-Gg4Cer is restricted to CD4+ T cells producing interleukin-2 and a small population of mature thymocytes in mice. J Biol Chem 270:3876-81 (1995) PMID:7533156
